Organism: Homo sapiens
Source: miRTarBase
Content: experimentally tested microRNA to target interactions; genes are those of the organism named

Repressed targets with strong evidence (4):
- CCNE1 (cyclin E1): Luciferase reporter assay (site CACGGUGGCGUGGCUCUCCUCGC); PMID 23416081
- TWIST1 (twist family bHLH transcription factor 1): Luciferase reporter assay, qRT-PCR, Western blot (site UGGACAGUCUAG, UGGAAGACUCUGGAGC); PMID 27930738
- IL12RB2 (interleukin 12 receptor subunit beta 2): Luciferase reporter assay, qRT-PCR, Western blot; PMID 27992076
- NTRK3 (neurotrophic receptor tyrosine kinase 3): Luciferase reporter assay (site UCAUACUCUGUUGCCUCCUCUCUCCC); PMID 21143953

Tested and not found to be a functional target (1):
- ZNF763 (zinc finger protein 763): Luciferase reporter assay; PMID 20591824

Weak evidence from CLASH, PMID 23622248 (22):
DENND4B RNF4 HNRNPUL1 ZNF711 ACP1 IKBKB SAE1 PIM3 EMB EIF3B CECR2 PSMF1 HADH NDE1 AZIN2 TCOF1 CABIN1 SAP30BP RNF125 MLH3 USP36 AATF

Weak evidence from HITS-CLIP, PMID 23824327 (2):
- SLC6A6 (solute carrier family 6 member 6)
- ZBTB38 (zinc finger and BTB domain containing 38)

Weak evidence from HITS-CLIP, PMID 27418678 (1):
GRM3

Weak evidence from PAR-CLIP, PMID 20371350 (4):
- ANKRD52 (ankyrin repeat domain 52)
- MAP1B (microtubule associated protein 1B)
- YWHAQ (tyrosine 3-monooxygenase/tryptophan 5-monooxygenase activation protein theta)
- EFNA3 (ephrin A3)

Weak evidence from PAR-CLIP, PMID 21572407 (3):
- HIF1A (hypoxia inducible factor 1 subunit alpha)
- PURB (purine rich element binding protein B)
- WNK3 (WNK lysine deficient protein kinase 3)

Weak evidence from PAR-CLIP, PMID 22012620 (9):
FKBP15 KLRD1 KY MLEC PLEKHA2 RBM43 STXBP4 TNPO1 ZNF772

Weak evidence from PAR-CLIP, PMID 22100165 (2):
CYP4V2 RYBP

Weak evidence from PAR-CLIP, PMID 22291592 (3):
- SH3BP5 (SH3 domain binding protein 5)
- TBC1D19 (TBC1 domain family member 19)
- ZNF736 (zinc finger protein 736)

Weak evidence from PAR-CLIP, PMID 23446348 (6):
KRTAP5-6 FRK IREB2 KCNJ6 SFT2D2 INTU

Weak evidence from PAR-CLIP, PMID 23592263 (4):
- UHMK1 (U2AF homology motif kinase 1)
- POTED (POTE ankyrin domain family member D)
- SEPTIN8 (septin 8)
- IFNLR1 (interferon lambda receptor 1)

Weak evidence from PAR-CLIP, PMID 24398324 (1):
- TSKU (tsukushi, small leucine rich proteoglycan)

Weak evidence from PAR-CLIP, PMID 26701625 (1):
FXR1

Weak evidence from PAR-CLIP, PMID 27292025 (2):
PDCL, MRPS21

Weak evidence from Sequencing, PAR-CLIP, PMID 20371350 (1):
MCL1

Weak evidence from Sequencing, PMID 20371350 (14):
FBXO5, GLMN, GOLM2, KBTBD2, LIN28B, MBTD1, MED13, MEGF9, PUM1, RPUSD4, SETD7, SPRYD7, UTP25, ZBTB24

microRNA: hsa-miR-151a-3p
